A drug

[Properties]
- Formula: C19H28NO3
- Exact mass: 318.2069
- Mol weight: 318.4305

[Efficacy]
- Muscarinic acetylcholine receptor antagonist

[Targets]
- CHRM3

[Pathways of the targets]
- Neuroactive ligand-receptor interaction (hsa04080)
- Cholinergic synapse (hsa04725)

This drug is Glycopyrronium (USAN).
KEGG drug D10938

[Classification]
- Anatomical Therapeutic Chemical (ATC) classification > D DERMATOLOGICALS > D11 OTHER DERMATOLOGICAL PREPARATIONS > D11A OTHER DERMATOLOGICAL PREPARATIONS > D11AA Antihidrotics > D11AA01 Glycopyrronium
- Target-based classification of drugs > G Protein-coupled receptors > Rhodopsin family > Acetylcholine (muscarinic) > CHRM3

[Comment]
- Treatment of hyperhidrosis
- ATC code: D11AA01
- Chemical structure group: DG02467
- Product (DG02467): D00540<JP/US> D10939<US>

[Cross-references]
- CAS: 740028-90-4
- PubChem: 342581792
- ChEMBL: CHEMBL1201335
